trans-Hexacos-2-enoyl-CoA (cpd15242) in ModelSEED biochemistry

formula C47H81N7O17P3S, charge -3, mass 1140.0

BiGG hxc2coa

Formed in:
- O2 + Hexacosanoyl-CoA <=> H2O2 + trans-Hexacos-2-enoyl-CoA (rxn09474)
Consumed in:
- H2O + trans-Hexacos-2-enoyl-CoA <=> (S)-3-Hydroxyhexacosyl-CoA (rxn09473)